Thiamine diphosphate biosynthesis in Streptococcus equi subsp. zooepidemicus (strain H70)

Class: Cofactor biosynthesis

Member: Probable tRNA sulfurtransferase, gene thiI (SZO_10920), UniProt C0MGK8, EC 2.8.1.4
  [ThiI sulfur-carrier protein]-S-sulfanyl-L-cysteine + a uridine in tRNA + 2 reduced [2Fe-2S]-[ferredoxin] + ATP + H(+) = [ThiI sulfur-carrier protein]-L-cysteine + a 4-thiouridine in tRNA + 2 oxidized [2Fe-2S]-[ferredoxin] + AMP + diphosphate [RHEA:24176]
  [ThiS sulfur-carrier protein]-C-terminal Gly-Gly-AMP + S-sulfanyl-L-cysteinyl-[cysteine desulfurase] + AH2 = [ThiS sulfur-carrier protein]-C-terminal-Gly-aminoethanethioate + L-cysteinyl-[cysteine desulfurase] + A + AMP + 2 H(+) [RHEA:43340]
  Location: Cytoplasm
  Function: Catalyzes the ATP-dependent transfer of a sulfur to tRNA to produce 4-thiouridine in position 8 of tRNAs, which functions as a near-UV photosensor. Also catalyzes the transfer of sulfur to the sulfur carrier protein ThiS, forming ThiS-thiocarboxylate. This is a step in the synthesis of thiazole, in the thiamine biosynthesis pathway. The sulfur is donated as persulfide by IscS.
  Evidence for the pathway: by sequence model
